Organism: Homo sapiens
Source: HPA subcellular, additional location

Members (10):
1. CDV3, IRAK4, PAFAH1B2, PPP1R12A, S100A2, TENT4B, TSG101, TXK, WDFY3, ZNF276

Category: Nucleoli;Plasma membrane